Caption: Hypothetical biosynthetic pathway of novobiocin. Roman numerals refer to the putative assignments of genes identified in the biosynthetic reactions (see Table ). SAM, S-adenosylmethionine.
Paper: Identification of the Novobiocin Biosynthetic Gene Cluster of Streptomyces spheroides NCIB 11891. Marion Steffensky, et al. Antimicrob Agents Chemother. 2000 May;44(5):1214-1222. PMC89847, F1
Pathway figure: Hypothetical biosynthetic pathway of novobiocin
